Protein complexes predicted from mass spectrometry experiments, hu.MAP 3.0, confidence level 1 of 6 (1 is the highest)
Organism: Homo sapiens

Complex 04120.1: P13236, DMAC2L
Complex 04121.1: PITPNB, RNF19B, ARL17A, WDR11
Complex 04122.1: SPRR1B, ITGA9
Complex 04123.1: CHST4, CHST5, CHST6, GOLPH3L
Complex 04124.1: USP19, NXNL2
Complex 04125.1: PCDH17, DCBLD1, PCDH18, PCDH12
Complex 04126.1: BAG3, HSPA1L, HSPA2, METTL21A
Complex 04127.1: TRAPPC13, TRAPPC3, TRAPPC6A, TRAPPC10, TRAPPC11, TRAPPC6B, TRAPPC5, TRAPPC14, TRAPPC12, TRAPPC9, TBC1D14, TRAPPC2L, TRAPPC4, TRAPPC8, TRAPPC1
Complex 04128.1: BOLA3, FAHD2B, FAHD2A
Complex 04129.1: ODC1, PTGR1, RGN, OAZ3
Complex 04130.1: SLC6A8, TPRA1
Complex 04131.1: ATP6AP2, ATP6V0A1
Complex 04132.1: LONRF3, PRDM11
Complex 04133.1: FBP2, FBP1, ILDR1, ST6GALNAC5
Complex 04134.1: GTF2A1, GTF2A2, TBPL1, CUEDC2
Complex 04135.1: DNAJC21, MRPS28, MRPS16, MRPS18B
Complex 04136.1: RHOQ, CDC42SE2
Complex 04137.1: INTS6L, NABP2, INTS6
Complex 04138.1: A6NMB1, CD72, SIGLEC10
Complex 04139.1: MFAP3, SYT12
Complex 04140.1: GATA2, ZFPM1
Complex 04141.1: CDRT15L2, CDRT15
Complex 04142.1: BPGM, PGAM2, PGAM1, PGAM4
Complex 04143.1: DDIT3, CEBPA
Complex 04144.1: CASTOR2, SESN2, GRB10, NRF1, WDR59, SEH1L, WDR24, MIOS
Complex 04145.1: STAB2, AGMAT
Complex 04146.1: HSPE1, NOXO1
Complex 04147.1: FKBP14, FUT9
Complex 04148.1: AP3M2, AP3S2, AP3M1
Complex 04149.1: GARIN1A, RAB2B
Complex 04150.1: NPEPPS, LRRC8B, LRRC8C
Complex 04151.1: TOR1B, B4GALT5, CLU, ADGRG6, GPAM
Complex 04152.1: ZNF320, TENT2, RBM4B
Complex 04153.1: FARSB, AASS, FARSA
Complex 04154.1: GLA, GAL3ST1
Complex 04155.1: CTSK, RENBP, TINAGL1
Complex 04156.1: PHTF2, GPR156, ZNF564, TIFA, PHTF1
Complex 04157.1: CYBB, LRTM3
Complex 04158.1: ENOX2, ENOX1, POP5
Complex 04159.1: APOC3, TMEM259
